Phosphatidylinositol metabolism in Rattus norvegicus (Rat)

Class: Phospholipid metabolism

Member: Inositol hexakisphosphate kinase 2, gene Ip6k2, UniProt Q9R0U1, EC 2.7.4.-
  1D-myo-inositol hexakisphosphate + ATP = 5-diphospho-1D-myo-inositol 1,2,3,4,6-pentakisphosphate + ADP [RHEA:12793]
  Location: Nucleus
  Evidence for the pathway: by similarity
Member: Inositol polyphosphate multikinase, gene Ipmk, UniProt Q99NI4, EC 2.7.1.140, 2.7.1.151, 2.7.1.153
  1D-myo-inositol 1,4,5-trisphosphate + 2 ATP = 1D-myo-inositol 1,3,4,5,6-pentakisphosphate + 2 ADP + 2 H(+) [RHEA:32359] PMID:11226235, PMID:15528195
  1D-myo-inositol 1,3,4,6-tetrakisphosphate + ATP = 1D-myo-inositol 1,3,4,5,6-pentakisphosphate + ADP + H(+) [RHEA:12717] PMID:15528195
  1-octadecanoyl-2-(5Z,8Z,11Z,14Z)-eicosatetraenoyl-sn-glycero-3-phospho-1D-myo-inositol 4,5-bisphosphate + ATP = 1-octadecanoyl-2-(5Z,8Z,11Z,14Z-eicosatetraenoyl)-sn-glycero-3-phospho-(1D-myo-inositol 3,4,5-triphosphate) + ADP + H(+) [RHEA:43396]
  a 1,2-diacyl-sn-glycero-3-phospho-(1D-myo-inositol-4,5-bisphosphate) + ATP => a 1,2-diacyl-sn-glycero-3-phospho-(1D-myo-inositol-3,4,5-trisphosphate) + ADP + H(+) [RHEA:21292] PMID:16123124
  1D-myo-inositol 1,4,5,6-tetrakisphosphate + ATP = 1D-myo-inositol 1,3,4,5,6-pentakisphosphate + ADP + H(+) [RHEA:11856] PMID:15528195
  Cofactors: Mg(2+)
  Location: Nucleus
  Function: Inositol phosphate kinase with a broad substrate specificity. Phosphorylates inositol 1,4,5-trisphosphate (Ins(1,4,5)P3) first to inositol 1,3,4,5-tetrakisphosphate and then to inositol 1,3,4,5,6-pentakisphosphate (Ins(1,3,4,5,6)P5) (PubMed:11226235, PubMed:15528195). Phosphorylates inositol 1,3,4,6-tetrakisphosphate (Ins(1,3,4,6)P4) (PubMed:15528195). Phosphorylates inositol 1,4,5,6-tetrakisphosphate (Ins(1,4,5,6)P4) (PubMed:15528195). Phosphorylates glycero-3-phospho-1D-myo-inositol 4,5-bisphosphate to glycero-3-phospho-1D-myo-inositol 3,4,5-trisphosphate (PubMed:16123124). Plays an important role in MLKL-mediated necroptosis via its role in the biosynthesis of inositol pentakisphosphate (InsP5) and inositol hexakisphosphate (InsP6). Binding of these highly phosphorylated inositol phosphates to MLKL mediates the release of an N-terminal auto-inhibitory region, leading to activation of the kinase. Essential for activated phospho-MLKL to oligomerize and localize to the cell membrane during necroptosis (By similarity). Required for normal embryonic development, probably via its role in the biosynthesis of inositol 1,3,4,5,6-pentakisphosphate (Ins(1,3,4,5,6)P5) and inositol hexakisphosphate (InsP6) (By similarity).
  Evidence for the pathway: experimental (PMID:11226235)
